A compound

[Properties]
Formula: C37H43N5O6
Exact mass: 653.3213
Mol weight: 653.7672

[Pathways]
HIV protease inhibitors (map07218)

Name of this compound: A 80987
KEGG compound C15661

[Cross-references]
CAS: 144141-97-9
PubChem: 17396650
ChEBI: 80009
NIKKAJI: J566.362H
